Reactions of EC class 1.5.99 outside named pathways (BKMS-react)

- L-pipecolate dehydrogenase (EC 1.5.99.3): L-pipecolate + acceptor = (S)-2,3,4,5-tetrahydropyridine-2-carboxylate + reduced acceptor
   note: natural substrates, generic
   ids: KEGG R02206; MetaCyc L-PIPECOLATE-DEHYDROGENASE-RXN; BRENDA BR36915,BS259388
-  (EC 1.5.99): cis-4-Hydroxy-D-proline + Acceptor <=> 1-Pyrroline-4-hydroxy-2-carboxylate + Reduced acceptor
   note: natural substrates, generic
   ids: 
-  (EC 1.5.99): trans-4-hydroxy-L-proline + dioxygen = H+ + (3R,5S)-3-hydroxy-1-pyrroline-5-carboxylate + H2O
   note: natural substrates
   ids: MetaCyc HYDROXYPRODEHYDROG-RXN
- cytokinin dehydrogenase (EC 1.5.99.12): N6-isopentenyladenine + electron acceptor = adenine + 3-methyl-2-butenal + reduced electron acceptor
   note: natural substrates, generic
   ids: BRENDA BS189428
- flavin-containing opine dehydrogenase (EC 1.5.99.B4): N2-(D-1-carboxyethyl)-L-arginine + FAD + H2O = L-arginine + pyruvate + FADH2
   note: natural substrates
   ids: BRENDA BR52232
- flavin-containing opine dehydrogenase (EC 1.5.99.B4): N2-(D-1,3-dicarboxypropyl)-L-arginine + FAD + H2O = L-arginine + 2-oxoglutarate + FADH2
   note: natural substrates
   ids: BRENDA BS440338
- cytokinin dehydrogenase (EC 1.5.99.12): zeatin + electron acceptor = 4-hydroxy-3-methylbut-2-enal + adenine + reduced electron acceptor
   note: natural substrates, generic
   ids: BRENDA BS189431
- dihydromethanopterin reductase (acceptor) (EC 1.5.99.15): 7,8-dihydromethanopterin + reduced ferredoxin = 5,6,7,8-tetrahydromethanopterin + ferredoxin
   note: natural substrates
   ids: BRENDA BS440124
- 6-hydroxypseudooxynicotine dehydrogenase (EC 1.5.99.14): 6-hydroxypseudooxynicotine + EtfAB + H2O = 6-hydroxy-3-succinoylsemialdehyde-pyridine + methylamine + reduced EtfAB
   note: natural substrates
   ids: BRENDA BS461493
- dihydromethanopterin reductase (acceptor) (EC 1.5.99.15): 7,8-dihydromethanopterin + FMNH2 = 5,6,7,8-tetrahydromethanopterin + FMN
   note: natural substrates
   ids: BRENDA BS440123
- nicotine dehydrogenase (EC 1.5.99.4): (S)-nicotine + acceptor + H2O = pseudooxynicotine + reduced acceptor
   note: natural substrates, generic
   ids: BRENDA BS424426
- nicotine dehydrogenase (EC 1.5.99.4): nicotine + acceptor + H2O = 6-hydroxynicotine + reduced acceptor
   note: natural substrates, generic
   ids: BRENDA BS259393
- dihydromethanopterin reductase (acceptor) (EC 1.5.99.15): 5,6,7,8-tetrahydromethanopterin + oxidized acceptor = 7,8-dihydromethanopterin + reduced acceptor
   note: natural substrates, generic
   ids: BRENDA BR51105
- nicotine dehydrogenase (EC 1.5.99.4): (S)-nicotine + acceptor + H2O = (S)-6-hydroxynicotine + reduced acceptor
   note: natural substrates, generic
   ids: BRENDA BR36916
- nicotine dehydrogenase (EC 1.5.99.4): nornicotine + acceptor + H2O = 6-hydroxynornicotine + reduced acceptor
   note: natural substrates, generic
   ids: BRENDA BS259394
- spermidine dehydrogenase (EC 1.5.99.6): spermidine + cytochrome c = 1,3-diaminopropane + gamma-aminobutylaldehyde
   note: natural substrates, protein
   ids: BRENDA BS370180
- proline dehydrogenase (acceptor) (EC 1.5.99.B2): L-proline + oxidized phenazine methosulfate = (S)-1-pyrroline-5-carboxylate + reduced phenazine methosulfate
   note: natural substrates, generic
   ids: BRENDA BS440304